MNXR106231: Resistance-Nodulation-Cell Division (RND)

Reaction: hydrogencarbonate (MNXM1094693) [side 1] + glutathione (MNXM490899) [side 1] + prostaglandin H2 (MNXM730289) [side 2] = hydrogencarbonate (MNXM1094693) [side 2] + glutathione (MNXM490899) [side 2] + prostaglandin H2 (MNXM730289) [side 1]
Mass and charge balanced. Transport between compartments.
EC numbers: 2.A.60.1.2

The same reaction in each source database:
- BiGG r2334 (Resistance-Nodulation-Cell Division (RND)): Reduced glutathione [extracellular] + Bicarbonate [extracellular] + Prostaglandin H2 [cytosol] = Reduced glutathione [cytosol] + Bicarbonate [cytosol] + Prostaglandin H2 [extracellular]
- VMH r2334: Bicarbonate [cytosol] + Reduced glutathione [cytosol] + prostaglandin H2(1-) [extracellular] => Bicarbonate [extracellular] + Reduced glutathione [extracellular] + prostaglandin H2(1-) [cytosol]
